A pathway in Homo sapiens.

How the pathway is wired:
- (Lactate, H⁺) is converted to (Lactate, H⁺) (catalysed by SLC16A7)
- Lactate leads to Pyruvate (catalysed by LDHB)
- Pyruvate is converted to mitochondria
- ADP leads to ATP
- Glucose -- Glucose (catalysed by SLC2A3, SLC2A1)
- Glucose -- Glucose (catalysed by SLC2A1)
- Glucose leads to Pyruvate (dashed line)
- Glucose leads to NADPH (dashed line)
- Glucose is converted to D-Glucose 6-phosphate (catalysed by HK1)
- Pyruvate leads to Lactate (catalysed by LDHA)
- Lactate -- Lactate (catalysed by (SLC16A3, SLC16A1))
- D-Glucose 6-phosphate leads to Lactate (dashed line)
- D-Glucose 6-phosphate is converted to D-Glucose 1-phosphate (catalysed by PGM1)
- D-Glucose 1-phosphate is converted to D-Glucose 6-phosphate
- D-Glucose 1-phosphate is converted to UDP-D-glucose (catalysed by UDPGPP (NUDT14))
- UDP-D-glucose is converted to D-Glucose 1-phosphate
- UDP-D-glucose leads to Glycogen (dashed line)
- Glycogen leads to UDP-D-glucose (dashed line)
- Na⁺ -- Na⁺
- O₂ is converted to CO₂
- CO₂ -- CO₂
- CO₂ leads to (HCO3⁻, H⁺) (catalysed by CA4)
- (HCO3⁻, H⁺) leads to CO₂ (catalysed by CA4)
- CO₂ is converted to (HCO₃⁻, H⁺) (catalysed by CA2)
- (HCO₃⁻, H⁺) is converted to H⁺ (catalysed by CA2)
- (HCO₃⁻, H⁺) leads to CO₂ (catalysed by CA2)
- H⁺ -- H⁺
- ATP -- ATP
- ATP is converted to ADP
- ATP leads to ADP
- ADP -- ADP
- K⁺ leads to Na⁺
- K⁺ -- K⁺
- HCO₃⁻ -- HCO3⁻
- HCO3⁻ -- HCO₃⁻ (catalysed by NBC1 (SLC4A4))
- Glutamine -- Glutamine
- Glutamine leads to Glutamate (catalysed by GLS)
- Glutamate -- Glutamate
- Glutamate leads to (GLUR1 (GRIA1), GLUR2 (GRIA2), GLUR3 (GRIA3), GLUR4)
- Glutamate -- Glutamate (catalysed by SLC1A2)
- Glutamate leads to Glutamine (catalysed by GLUL)

Also drawn, without a connecting line: ADP; Ammonia; H⁺; Na+ K+ ATPase (ATP1A2)

Members (21): SLC4A4, GLS, SLC16A3, CA4, SLC16A7, SLC1A2, ATP1A2, NUDT14, CA2, GLUL, SLC2A3, PGM1, HK1, LDHA, SLC16A1, LDHB, SLC2A1, GRIA1, GRIA2, GRIA3, GLUR4

Compounds: HCO₃⁻ (CHEBI:17544), ATP (CHEBI:30616), Pyruvate (CHEBI:15361), UDP-D-glucose (CHEBI:18066), H⁺ (CHEBI:15378), CO₂ (CHEBI:16526), D-Glucose 1-phosphate (CHEBI:16077), Glucose (CHEBI:17234), Na⁺ (CHEBI:29101), ADP (CHEBI:456216), Lactate (CHEBI:24996), D-Glucose 6-phosphate (CHEBI:4170), OH- (CHEBI:16234), O₂ (CHEBI:15379), Glycogen (CHEBI:28087), K⁺ (CHEBI:29103), NADPH (HMDB00221), Glutamine (CHEBI:28300), Glutamate (CHEBI:14321), Ammonia (CHEBI:16134), HCO3⁻ (CHEBI:17544)

Pathway name: Lactate shuttle in glial cells
Organism: Homo sapiens. WikiPathways WP5314.
Classified as: astrocyte; neuron; glial cell; classic metabolic pathway

Astrocyte-neuron lactate shuttle in Homo sapiens. The pathway shows the relation between neuronal activity and lactate production in astrocytes. These shuttles show how lactate can be broken down by lactate dehydrogenase into pyruvate which enters the TCA cycle in neurons. 
In astrocytes, glucose undergoes glycolysis to be converted into pyruvate, which is then converted into lactate with the help of the LDHA enzyme. Lactate is then transported from astrocytes to neurons through the transporters SLC16A1, SLC16A3 and SLC16A7. There, lactate is converted to pyruvate with the help of the LDHB enzyme. Pyruvate formation is also increased by glucose entering the neuron through the SLC2A3 transporter, which undergoes glycolysis. Pyruvate enters the TCA cycle in the mitochondria of the neuron and ATP is produced. 
The ATP generated in the neurons is required for the glutamate neurotransmitters to be excreted from neurons into the synaptic cleft. Astrocytes take up the glutamate neurotransmitters through the transporter SLC1A2. For glutamate to be transported into the cell by the SLC1A2 transporter, Na⁺ must be cotransported into the cell. This increase in concentration of sodium ions inside the astrocyte is balanced by Na⁺/K⁺ ATPase which transports Na⁺ out of the cell while simultaneously transporting K⁺ into the cell. This transporter requires ATP to be activated, and the ADP produced can be regenerated into ATP during glycolysis in the astrocytes. 
This lactate shuttle theory explains that lactate from astrocytes is preferentially used over glucose by neurons in a fully aerobic state and is the main supply of energy to our neurological system.

Linked pathways: TCA cycle; Glycolysis; Glycogen synthesis and degradation; Pentose phosphate metabolism
Diagram labels: Neuron; Capillary; Synaptic cleft; Astrocyte
Notes on components:
- CA4: "CAIV" originally
- CA2: "CAII" originally
- GLUL: "GS" originally
- HK1: "Hexokinase" originally
References:
- Souza, A. de A., da Silva, G. S. S., Velez, B. S., Santoro, A. B. M., & Montero-Lomelí, M. (2010) Glycogen synthesis in brain and astrocytes is inhibited by chronic lithium treatment. https://doi.org/10.1016/j.neulet.2010.07.016. DOI 10.1016/j.neulet.2010.07.016
- Bélanger, M., Allaman, I., & Magistretti, Pierre J. (2011) Brain Energy Metabolism: Focus on Astrocyte-Neuron Metabolic Cooperation. https://doi.org/10.1016/j.cmet.2011.08.016. DOI 10.1016/j.cmet.2011.08.016
- Beard, E., Lengacher, S., Dias, S., Magistretti, P. J., & Finsterwald, C. (2022) Astrocytes as Key regulators of brain energy metabolism: New therapeutic perspectives https://doi.org/10.3389/fphys.2021.825816. DOI 10.3389/fphys.2021.825816
- Stridh, M. H., Alt, M. D., Wittmann, S., Heidtmann, H., Aggarwal, M., Riederer, B., Seidler, U., Wennemuth, G., McKenna, R., Deitmer, J. W., & Becker, H. M. (2012) Lactate flux in astrocytes is enhanced by a non-catalytic action of carbonic anhydrase II. https://doi.org/10.1113/jphysiol.2011.220152. DOI 10.1113/jphysiol.2011.220152
- Valvona, C. J., Fillmore, H. L., Nunn, P. B., & Pilkington, G. J. (2015) The Regulation and Function of Lactate Dehydrogenase A: Therapeutic Potential in Brain Tumor. https://doi.org/10.1111/bpa.12299. DOI 10.1111/bpa.12299
- Bröer, S. and Brookes, N. (2001) Transfer of glutamine between astrocytes and neurons. https://doi.org/10.1046/j.1471-4159.2001.00322.x. DOI 10.1046/j.1471-4159.2001.00322.x
- Ouyang, L., Tian, Y., Bao, Y., Xu, H., Cheng, J., Wang, B., Shen, Y., Chen, Z., & Lyu, J. (2016) Carnosine decreased neuronal cell death through targeting glutamate system and astrocyte mitochondrial bioenergetics in cultured neuron/astrocyte exposed to OGD/recovery. https://doi.org/10.1016/j.brainresbull.2016.03.019. DOI 10.1016/j.brainresbull.2016.03.019
- Suzuki, A., Stern, Sarah A., Bozdagi, O., Huntley, George W., Walker, Ruth H., Magistretti, Pierre J., & Alberini, Cristina M. (2011) Astrocyte-Neuron Lactate Transport Is Required for Long-Term Memory Formation. https://doi.org/10.1016/j.cell.2011.02.018. DOI 10.1016/j.cell.2011.02.018
- Brown, A. M., & Ransom, B. R. (2007) Astrocyte glycogen and brain energy metabolism. https://doi.org/10.1002/glia.20557. DOI 10.1002/glia.20557
- Siracusa, R., Fusco, R., & Cuzzocrea, S. (2019) Astrocytes: Role and Functions in Brain Pathologies. Frontiers in Pharmacology, https://doi.org/10.3389/fphar.2019.01114. DOI 10.3389/fphar.2019.01114
- Koch, H., & Weber, Y. G. (2019) The glucose transporter type 1 (Glut1) syndromes. Epilepsy & Behavior https://doi.org/10.1016/j.yebeh.2018.06.010. DOI 10.1016/j.yebeh.2018.06.010